# Brecanavir (USAN)
KEGG drug D03253

## Properties
  Formula: C33H41N3O10S2
  Exact mass: 703.2233
  Mol weight: 703.83

## Efficacy
  Antiviral, HIV protease inhibitor

## Targets
  HIV protease

## Pathways of the targets
  Viral genome structure (ko03230)
  Viral life cycle - HIV-1 (ko03250)

## Interactions
  Drug interaction

## Class
  Antiviral
  DG03107  Anti-HIV agent
  DG01647  HIV protease inhibitor

## Classification
  Drug groups > Antiviral > DG03107  Anti-HIV agent > DG01647  HIV protease inhibitor
  Antimicrobials > Antivirals > Polyprotein cleavage inhibitor > HIV protease inhibitor

## Comment
  Treatment of HIV infections in combination with other antiretroviral agent

## Cross-references
  CAS: 313682-08-5
  PubChem: 17397406
  PDB-CCD: 385[PDBj]
  LigandBox: D03253
